Curated chemical-gene interactions, Comparative Toxicogenomics Database
Organism: Homo sapiens

The compound binds to protein:
- DCK (PMID 17530837)

Interactions in context:
- the compound inhibits the reaction [[9-deaza-9-(3-thienylmethyl)guanine co-treated with Deoxyguanosine] results in increased activity of CASP3 protein] (PMID 9297556, 9403342)
- SLC28A1 protein results in increased transport of the compound (PMID 10772724)

Effects on cell and tissue processes:
- [[Cadmium Chloride results in increased abundance of Cadmium] which affects nucleotide metabolic process] which results in decreased abundance of the compound, in Adipocytes, Cells, Cultured (PMID 35301059)

Compound: Deoxycytidine (MeSH D003841)
